Organism: Homo sapiens
Source: CollecTRI2
Regulator class: transcription cofactor
Content: signed links from curated resources and from text mining of abstracts (ExTRI2); counts in brackets are statements of an increase or a decrease

Activated targets (121):
- ACTA2 (actin alpha 2, smooth muscle): ExTRI2 (2 up, 0 down); PMID 31830521, 34958158
- AFF4 (ALF transcription elongation factor 4): ExTRI2 (3 up, 0 down); PMID 36401176
- AKT1 (AKT serine/threonine kinase 1): ExTRI2 (6 up, 1 down); PMID 36566195, 31704733, 34673129, 34958158, 31308693
- ALPP (alkaline phosphatase, placental): ExTRI2; PMID 29656462
- AR (androgen receptor): ExTRI2 (9 up, 2 down); PMID 22014572, 35944897, 27085459, 32847068, 29760584, 36746939, 29555975, 37152294 and 3 more
- ASCL1 (achaete-scute family bHLH transcription factor 1): ExTRI2 (3 up, 0 down); PMID 30723171, 28667074
- ATF4 (activating transcription factor 4): ExTRI2 (3 up, 0 down); PMID 34878824, 37923740
- ATN1 (atrophin 1): ExTRI2 (2 up, 0 down); PMID 25519973
- BCL2 (BCL2 apoptosis regulator): ExTRI2 (9 up, 1 down); PMID 26876255, 32647649, 36352181, 29928330, 23015317, 23507259, 33376526, 7751335 and 3 more
- BUB1B (BUB1 mitotic checkpoint serine/threonine kinase B): ExTRI2; PMID 20189264
- CD14 (CD14 molecule): ExTRI2; PMID 28186757, 34572113
- CD274 (CD274 molecule): ExTRI2 (8 up, 2 down); PMID 34307695, 33731702, 37492724, 35296335, 33799951
- CD44 (CD44 molecule (IN blood group)): ExTRI2; PMID 34060205
- CD47 (CD47 molecule): ExTRI2 (2 up, 0 down); PMID 33731702
- CDH2 (cadherin 2): ExTRI2 (2 up, 1 down); PMID 27109588, 33397384, 34958158
- CENPE (centromere protein E): ExTRI2 (2 up, 0 down); PMID 28916652
- CGB5 (chorionic gonadotropin subunit beta 5): ExTRI2 (2 up, 0 down); PMID 31591264
- CLOCK (clock circadian regulator): ExTRI2; PMID 24582500
- CTNNA1 (catenin alpha 1): ExTRI2; PMID 31409898
- CTNNAL1 (catenin alpha like 1): ExTRI2; PMID 32313225, 33298895
- CTNNB1 (catenin beta 1): ExTRI2 (2 up, 0 down); PMID 27470390, 25893304
- CTNND1 (catenin delta 1): ExTRI2; PMID 28931919
- CXCL10 (C-X-C motif chemokine ligand 10): ExTRI2; PMID 34914972
- CYP19A1 (cytochrome P450 family 19 subfamily A member 1): ExTRI2 (2 up, 0 down); PMID 22992372
- CYP24A1 (cytochrome P450 family 24 subfamily A member 1): ExTRI2; PMID 28811844
- DNMT1 (DNA methyltransferase 1): ExTRI2 (2 up, 0 down); PMID 28627608, 31400111, 22007908
- DUSP4 (dual specificity phosphatase 4): ExTRI2 (3 up, 0 down); PMID 34937541
- E2F1 (E2F transcription factor 1): ExTRI2 (2 up, 0 down); PMID 28811844, 35077015, 20603083
- ERG (ETS transcription factor ERG): ExTRI2 (2 up, 2 down); PMID 29765516, 28210006
- ERVFRD-1 (endogenous retrovirus group FRD member 1, envelope): ExTRI2; PMID 31591264
- ERVW-1 (endogenous retrovirus group W member 1, envelope): ExTRI2 (2 up, 0 down); PMID 31591264
- EWSR1 (EWS RNA binding protein 1): ExTRI2; PMID 24963049
- EZH2 (enhancer of zeste 2 polycomb repressive complex 2 subunit): ExTRI2; PMID 28223039, 27644252
- FAAH (fatty acid amide hydrolase): ExTRI2; PMID 22802127
- FASN (fatty acid synthase): ExTRI2 (2 up, 0 down); PMID 25190802, 32364539, 32365055
- FERMT3 (FERM domain containing kindlin 3): ExTRI2; PMID 27768697
- FN1 (fibronectin 1): ExTRI2 (2 up, 0 down); PMID 31830521, 34958158
- FNDC5 (fibronectin type III domain containing 5): ExTRI2; PMID 36401176
- GATA3 (GATA binding protein 3): ExTRI2 (2 up, 0 down); PMID 31409898
- GNPAT (glyceronephosphate O-acyltransferase): ExTRI2; PMID 30143522
- GSE1 (Gse1 coiled-coil protein): ExTRI2; PMID 34862459
- GYPA (glycophorin A (MNS blood group)): ExTRI2 (2 up, 0 down); PMID 29070103
- HDAC1 (histone deacetylase 1): ExTRI2 (2 up, 0 down); PMID 28223039, 32430053
- HDAC2 (histone deacetylase 2): ExTRI2; PMID 28223039
- HDAC9 (histone deacetylase 9): ExTRI2; PMID 23354309
- HIF1A (hypoxia inducible factor 1 subunit alpha): ExTRI2 (2 up, 1 down); PMID 32303750, 29741645, 30951900, 28279976, 35077015
- HMGA1 (high mobility group AT-hook 1): ExTRI2; PMID 8090760
- IFITM3 (interferon induced transmembrane protein 3): ExTRI2; PMID 37947646
- IFNAR1 (interferon alpha and beta receptor subunit 1): ExTRI2; PMID 34572113
- IGF2BP3 (insulin like growth factor 2 mRNA binding protein 3): ExTRI2; PMID 36401176
- INSM1 (INSM transcriptional repressor 1): ExTRI2; PMID 28667074
- ITGB3 (integrin subunit beta 3): ExTRI2 (2 up, 0 down); PMID 37422927
- KCTD12 (potassium channel tetramerization domain containing 12): ExTRI2; PMID 32003940
- KLK3 (kallikrein related peptidase 3): ExTRI2; PMID 7751335
- KPNA2 (karyopherin subunit alpha 2): ExTRI2; PMID 34152066
- KRT6A (keratin 6A): ExTRI2; PMID 34235156
- LAMB3 (laminin subunit beta 3): ExTRI2; PMID 32313225, 33298895
- LEF1 (lymphoid enhancer binding factor 1): ExTRI2 (2 up, 0 down); PMID 32850370
- LGR5 (leucine rich repeat containing G protein-coupled receptor 5): ExTRI2 (3 up, 0 down); PMID 25893304, 25060070
- LIN28A (lin-28 RNA binding posttranscriptional regulator A): ExTRI2; PMID 8090760
- LINC00665 (long independently transcribed non-coding RNA 665): ExTRI2; PMID 34094920
- LINC01134 (long independently transcribed non-coding RNA 1134): ExTRI2; PMID 34322883
- LIPA (lipase A, lysosomal acid type): ExTRI2; PMID 31505463
- LIPE (lipase E, hormone sensitive type): ExTRI2; PMID 31505463
- LPO (lactoperoxidase): ExTRI2; PMID 26011390
- MAD2L1 (mitotic arrest deficient 2 like 1): ExTRI2; PMID 20189264
- MAP2K2 (mitogen-activated protein kinase kinase 2): ExTRI2; PMID 36689133
- MEF2C (myocyte enhancer factor 2C): ExTRI2; PMID 36142473
- METTL3 (methyltransferase 3, N6-adenosine-methyltransferase complex catalytic subunit): ExTRI2 (3 up, 0 down); PMID 36587923
- MFGE8 (milk fat globule EGF and factor V/VIII domain containing): ExTRI2; PMID 34593606
- MKI67 (marker of proliferation Ki-67): ExTRI2 (2 up, 0 down); PMID 30111819, 34689153
- MMP1 (matrix metallopeptidase 1): ExTRI2; PMID 28348226
- MMP2 (matrix metallopeptidase 2): ExTRI2; PMID 27109588
- MMP9 (matrix metallopeptidase 9): ExTRI2 (4 up, 1 down); PMID 31211500, 23423566, 35504875
- MYC (MYC proto-oncogene, bHLH transcription factor): ExTRI2 (11 up, 5 down); PMID 27349498, 26159421, 36357457, 36877164, 35482940, 23015317, 19522008, 23922913 and 6 more
- MYOD1 (myogenic differentiation 1): ExTRI2 (3 up, 0 down); PMID 28228264
- MYT1 (myelin transcription factor 1): ExTRI2; PMID 32251364
- NANOG (Nanog homeobox): ExTRI2; PMID 34060205
- NEFH (neurofilament heavy chain): ExTRI2; PMID 22208646
- NEUROG2 (neurogenin 2): ExTRI2; PMID 27112428
- NOS2 (nitric oxide synthase 2): ExTRI2; PMID 22215089
- NOS3 (nitric oxide synthase 3): ExTRI2; PMID 21873498
- NOTCH3 (notch receptor 3): ExTRI2; PMID 31308693, 34980595
- PBX1 (PBX homeobox 1): ExTRI2; PMID 36828097
- PIK3R1 (phosphoinositide-3-kinase regulatory subunit 1): ExTRI2; PMID 31428587
- PLAG1 (PLAG1 zinc finger): ExTRI2 (3 up, 0 down); PMID 26435505, 23384557, 33376526
- PLK1 (polo like kinase 1): ExTRI2 (2 up, 0 down); PMID 30760542
- POU5F1 (POU class 5 homeobox 1): ExTRI2 (3 up, 2 down); PMID 27481483, 32520208, 34060205, 24190971, 16793513, 32023463
- PPARGC1A (PPARG coactivator 1 alpha): ExTRI2 (2 up, 1 down); PMID 22453831, 27264172, 34314389
- PROM1 (prominin 1): ExTRI2; PMID 23248157
- PTGES (prostaglandin E synthase): ExTRI2 (4 up, 0 down); PMID 24886859
- PTGS2 (prostaglandin-endoperoxide synthase 2): ExTRI2; PMID 34572113
- PVT1 (Pvt1 oncogene): ExTRI2; PMID 36524545
- RAD51 (RAD51 recombinase): ExTRI2 (2 up, 0 down); PMID 37973845
- RB1 (RB transcriptional corepressor 1): ExTRI2; PMID 21115810
- RCOR2 (REST corepressor 2): ExTRI2; PMID 32430053
- RIGI (RNA sensor RIG-I): ExTRI2; PMID 34529741
- S100A7 (S100 calcium binding protein A7): ExTRI2 (4 up, 0 down); PMID 23000163
- S100G (S100 calcium binding protein G): ExTRI2; PMID 28811844
- SMARCB1 (SWI/SNF related BAF chromatin remodeling complex subunit B1): ExTRI2; PMID 33831591
- SNAI1 (snail family transcriptional repressor 1): ExTRI2 (4 up, 0 down); PMID 29928330, 34593606, 31704733, 34958158
- SNAI2 (snail family transcriptional repressor 2): ExTRI2; PMID 35655230
- SREBF1 (sterol regulatory element binding transcription factor 1): ExTRI2 (3 up, 1 down); PMID 25190802, 33811891, 29618580
- STAT3 (signal transducer and activator of transcription 3): ExTRI2; PMID 34958158
- STUB1 (STIP1 homology and U-box containing protein 1): ExTRI2; PMID 36587923
- TAT (tyrosine aminotransferase): ExTRI2; PMID 21876670
- TGFB1 (transforming growth factor beta 1): ExTRI2 (2 up, 1 down); PMID 32697292, 33687985, 27470390
- TH (tyrosine hydroxylase): ExTRI2; PMID 22208646
- TLN1 (talin 1): ExTRI2; PMID 27768697
- TLR2 (toll like receptor 2): ExTRI2; PMID 34572113
- TLR4 (toll like receptor 4): ExTRI2 (3 up, 1 down); PMID 30894511, 35775122
- TMPRSS2 (transmembrane serine protease 2): ExTRI2; PMID 23384557
- TNF (tumor necrosis factor): ExTRI2 (3 up, 0 down); PMID 34408010, 28843610, 34572113, 36007605
- TP53 (tumor protein p53): ExTRI2 (3 up, 2 down); PMID 28550687, 29088714, 33618250, 29515779, 17805299, 17409384, 25837623, 35240522 and 4 more
- TPR (translocated promoter region, nuclear basket protein): ExTRI2; PMID 34063931
- TRIM35 (tripartite motif containing 35): ExTRI2; PMID 37979167
- TSPAN8 (tetraspanin 8): ExTRI2; PMID 31790687
- UCP1 (uncoupling protein 1): ExTRI2 (2 up, 0 down); PMID 27264172
- VCL (vinculin): ExTRI2; PMID 31409898
- VEGFA (vascular endothelial growth factor A): ExTRI2 (6 up, 0 down); PMID 23384557, 8090760, 26461474, 32812634, 27470390
- VIM (vimentin): ExTRI2 (6 up, 1 down); PMID 27893717, 27894088, 30416854, 29088714, 27109588, 31833203, 29928330, 35655230 and 1 more

Repressed targets (179):
- NOTCH1: ExTRI2 (0 up, 2 down); PMID 34294143, 30723171
- GATA1: ExTRI2 (0 up, 2 down); PMID 27347333, 33929501
- GLB1: ExTRI2; PMID 35000672
- GADD45B: ExTRI2 (1 up, 1 down); PMID 37250145
- RASD1: ExTRI2; PMID 32651355
- NKD2: ExTRI2; PMID 27246976
- TGIF2 (TGFB induced factor homeobox 2): ExTRI2 (0 up, 2 down); PMID 35592894
- OVOL2: ExTRI2; PMID 37138231, 24448552
- SFRP1: ExTRI2; PMID 36368958
- MDM2: ExTRI2 (1 up, 1 down); PMID 17409384, 29741645
- AHR: ExTRI2 (0 up, 2 down); PMID 28878246
- HBP1: ExTRI2; PMID 31069893
- FBXW7: ExTRI2 (1 up, 2 down); PMID 33708617, 31152129
- PTEN: ExTRI2 (0 up, 8 down); PMID 18391013, 32663416, 24675890, 24828497, 36321378, 35240522, 36276611
- ERGIC1: ExTRI2; PMID 37979167
- SPP1 (secreted phosphoprotein 1): ExTRI2; PMID 31755110
- TIMP3: ExTRI2 (0 up, 4 down); PMID 27058897, 32762943
- PAX4: ExTRI2; PMID 30384871
- BAX: ExTRI2 (0 up, 4 down); PMID 36352181, 26876255, 7751335, 33376526
- GATA6: ExTRI2; PMID 27501329
- GLIS1: ExTRI2; PMID 29371665
- DSPP: ExTRI2; PMID 29656462
- ESR2: ExTRI2; PMID 37714256
- CDKN1C: ExTRI2; PMID 29262540, 29207083
- DIO2: ExTRI2; PMID 23396445
- CXCL8 (C-X-C motif chemokine ligand 8): ExTRI2; PMID 22542627, 34998158
- RACGAP1: ExTRI2; PMID 31629962
- APC: ExTRI2 (0 up, 2 down); PMID 31396323, 25893304
- LATS2: ExTRI2 (0 up, 7 down); PMID 30021349, 27195672, 32634265, 31646568, 28214253, 28029651
- ABHD6: ExTRI2 (0 up, 2 down); PMID 32141088
- CCL2: ExTRI2; PMID 25817234
- COL9A1: ExTRI2 (0 up, 3 down); PMID 32878268
- NLRP3: ExTRI2 (1 up, 3 down); PMID 36357913, 37322626, 31351969
- HES1: ExTRI2 (1 up, 1 down); PMID 27112428, 31308693, 34294143
- CASP1: ExTRI2 (1 up, 1 down); PMID 36357913, 37322626
- IL1A: ExTRI2; PMID 22542627
- CEBPA (CCAAT enhancer binding protein alpha): ExTRI2 (0 up, 3 down); PMID 35003895, 24699304, 36969082
- EPCAM (epithelial cell adhesion molecule): ExTRI2; PMID 25893293, 25855382
- MGLL: ExTRI2 (0 up, 2 down); PMID 32141088
- NFAT5: ExTRI2; PMID 25311085
- IBSP: ExTRI2; PMID 29656462
- CD86 (CD86 molecule): ExTRI2 (1 up, 6 down); PMID 28186757, 29156705, 35525212, 30713023, 23911524, 27888721, 29384217
- TFPI2: ExTRI2 (3 up, 4 down); PMID 30195776, 25036127, 28088469, 31186379
- IL10 (interleukin 10): ExTRI2; PMID 31938116
- SLC7A11 (solute carrier family 7 member 11): ExTRI2 (1 up, 1 down); PMID 26011390, 37923740
- KLF4: ExTRI2; PMID 27481483
- BTG2: ExTRI2; PMID 31959200
- NR4A1: ExTRI2; PMID 23354309
- PRSS8: ExTRI2 (1 up, 1 down); PMID 32348690
- APC2: ExTRI2; PMID 35198054
- PPARG: ExTRI2; PMID 29233982
- GGH: ExTRI2; PMID 17392792
- CCNG2 (cyclin G2): ExTRI2 (0 up, 4 down); PMID 32059342, 38204915
- SRGN (serglycin): ExTRI2; PMID 33828860
- HEYL: ExTRI2 (0 up, 2 down); PMID 27018646, 27900345
- MAPK1: ExTRI2; PMID 37880710
- DKK1 (dickkopf Wnt signaling pathway inhibitor 1): ExTRI2 (0 up, 4 down); PMID 3866321, 23922913, 35198054
- BCL2L11: ExTRI2; PMID 36229595, 36476877
- C3AR1 (complement C3a receptor 1): ExTRI2; PMID 31755110
- NUP62: ExTRI2 (1 up, 1 down); PMID 34322883, 37322626
- CDH1: ExTRI2 (4 up, 27 down); PMID 27893717, 28121627, 31191010, 23354309, 27572339, 23900215, 33397384, 29928330 and 20 more
- EGFR: ExTRI2 (1 up, 2 down); PMID 28947780
- IL18: ExTRI2 (1 up, 1 down); PMID 36357913, 37322626
- PYCARD: ExTRI2; PMID 37322626
- ACSL4 (acyl-CoA synthetase long chain family member 4): ExTRI2; PMID 37923740
- BIK: ExTRI2; PMID 23354309
- TFRC: ExTRI2; PMID 37923740
- CYP8B1: ExTRI2; PMID 25545350
- IL17A: ExTRI2; PMID 31938116
- ESRRA (estrogen related receptor alpha): ExTRI2 (1 up, 1 down); PMID 29190800
- CDH5: ExTRI2 (0 up, 2 down); PMID 32812634
- ITGAM: ExTRI2 (0 up, 4 down); PMID 29156705, 28186757, 32003940
- MAP2K7: ExTRI2; PMID 35439021
- TRIM37: ExTRI2 (0 up, 2 down); PMID 31409898, 32882276
- PIK3IP1: ExTRI2 (0 up, 3 down); PMID 31900384
- CASP3: ExTRI2 (2 up, 2 down); PMID 26876255, 28627608, 7751335, 33376526
- ESCO1: ExTRI2; PMID 20331966
- EPB42: ExTRI2; PMID 19497860
- PAX6: ExTRI2; PMID 26372689
- CYP7A1: ExTRI2 (0 up, 3 down); PMID 23626788, 25545350
- MCL1: ExTRI2 (1 up, 1 down); PMID 32647649
- IFI27: ExTRI2; PMID 24699304
- BECN1: ExTRI2; PMID 35240522, 37322626
- PDCD1: ExTRI2 (0 up, 2 down); PMID 31811020
- IL1B: ExTRI2 (3 up, 3 down); PMID 22542627, 34572113, 36357913, 36007605, 35115604, 37322626
- WNT7B: ExTRI2; PMID 29707403
- HSD11B1: ExTRI2; PMID 27566776
- GFI1: ExTRI2 (1 up, 2 down); PMID 31676828, 28210006
- SGK1 (serum/glucocorticoid regulated kinase 1): ExTRI2; PMID 35177789
- NDRG1: ExTRI2 (0 up, 5 down); PMID 27894074, 36908010
- PNPLA2: ExTRI2; PMID 31505463
- PCDH1: ExTRI2; PMID 23354309
- CCND1: ExTRI2 (2 up, 1 down); PMID 28627608, 28098854, 25377474
- PDCD4: ExTRI2; PMID 27277755
- CASR: ExTRI2; PMID 24691920
- BBC3: ExTRI2 (0 up, 2 down); PMID 23248157, 34246782
- RUNX2: ExTRI2 (0 up, 3 down); PMID 27732873, 29656462, 28119431
- CABYR: ExTRI2 (0 up, 3 down); PMID 28121627
- CCNA2: ExTRI2; PMID 20042638, 34171978
- RHOB: ExTRI2 (0 up, 2 down); PMID 28131418
- ESR1: ExTRI2 (4 up, 5 down); PMID 28481366, 27325688, 23178685, 37881785, 34839571
- SERPINE1: ExTRI2; PMID 31755110
- DUSP5: ExTRI2; PMID 33145887
- NLRP12: ExTRI2 (1 up, 1 down); PMID 36357913
- RARA: ExTRI2; PMID 19880879
- CDKN2B: ExTRI2; PMID 28627608
- SMAD4: ExTRI2; PMID 31241766
- TGFB2: ExTRI2; PMID 29741645
- NR3C2: ExTRI2 (0 up, 4 down); PMID 32160100, 35177789, 6555081, 35022775
- MIR568: ExTRI2; PMID 25311085
- PDX1: ExTRI2 (0 up, 2 down); PMID 30384871, 30590691
- DMP1: ExTRI2; PMID 29656462
- PRICKLE1: ExTRI2; PMID 25893304
- GIPR: ExTRI2 (0 up, 5 down); PMID 10553848, 36548967, 9627433
- FOXA2: ExTRI2 (0 up, 4 down); PMID 28601046, 32430053, 24190971, 28219005
- NFATC2: ExTRI2; PMID 21452283
- MMP13 (matrix metallopeptidase 13): ExTRI2; PMID 29088714
- TIMP1: ExTRI2 (0 up, 2 down); PMID 31211500
- TERT: ExTRI2 (0 up, 2 down); PMID 18197256, 29741645
- BDNF: ExTRI2 (1 up, 3 down); PMID 38043834
- HBG1 (hemoglobin subunit gamma 1): ExTRI2 (1 up, 9 down); PMID 23416702, 30125603, 26858356, 35003571, 38134183, 24704162, 32596612, 36884303 and 2 more
- MEIS1 (Meis homeobox 1): ExTRI2 (0 up, 3 down); PMID 23308270, 22699452
- NCALD: ExTRI2 (0 up, 2 down); PMID 27027352
- CAT: ExTRI2 (0 up, 3 down); PMID 34572113
- INS: ExTRI2 (0 up, 2 down); PMID 32345350, 30384871
- SQSTM1 (sequestosome 1): ExTRI2 (1 up, 2 down); PMID 35240522, 32074399, 29088798
- DDIT4: ExTRI2 (0 up, 2 down); PMID 30978443
- GFI1B: ExTRI2 (0 up, 2 down); PMID 32003940, 22699452, 25173853, 19522008, 36595522
- ALB: ExTRI2; PMID 24744315
- ITGA10: ExTRI2; PMID 31755110
- SIRT4: ExTRI2 (0 up, 3 down); PMID 28230862
- LINC00460: ExTRI2 (0 up, 2 down); PMID 32059342, 38204915
- CD9: ExTRI2 (0 up, 2 down); PMID 32504836
- DACT1: ExTRI2 (0 up, 3 down); PMID 34350095
- CASP7: ExTRI2; PMID 29741645
- FBP1: ExTRI2; PMID 23755305
- BRCA1: ExTRI2 (0 up, 2 down); PMID 30963174, 21670155
- BMP2: ExTRI2 (0 up, 6 down); PMID 29707403, 24252778, 31241766, 27501329, 31737960, 24190971, 28219005
- SOX17: ExTRI2 (0 up, 2 down); PMID 32430053, 30384871
- CCN2: ExTRI2 (0 up, 2 down); PMID 29088714
- IL6: ExTRI2 (2 up, 3 down); PMID 22542627, 23806369, 23595969, 36007605
- EGR1: ExTRI2 (1 up, 1 down); PMID 16793513, 28131418
- SOX9: ExTRI2 (1 up, 2 down); PMID 35959481, 33148658
- MYCN: ExTRI2 (1 up, 1 down); PMID 36223680, 29515779
- IFNG: ExTRI2; PMID 31938116
- MT2A: ExTRI2 (0 up, 2 down); PMID 37548351
- CLU: ExTRI2 (0 up, 2 down); PMID 26062444
- LHCGR: ExTRI2; PMID 9625601
- LATS1: ExTRI2 (0 up, 4 down); PMID 29859193, 29374493
- DKK3: ExTRI2 (0 up, 4 down); PMID 36642006
- KIT: ExTRI2; PMID 24704162
- KISS1: ExTRI2; PMID 26671628
- EPHB3: ExTRI2 (0 up, 4 down); PMID 32269726, 29789713, 25277775
- DLX2: ExTRI2; PMID 29656462
- TAC3: ExTRI2; PMID 26671628
- SP7 (Sp7 transcription factor): ExTRI2 (0 up, 3 down); PMID 34739163, 29656462
- G6PC1: ExTRI2; PMID 23755305
- HOXA9: ExTRI2 (3 up, 1 down); PMID 29972300, 22699452
- CDKN1A: ExTRI2 (4 up, 17 down); PMID 34246782, 23248157, 35143753, 20042638, 34589576, 19738071, 17409384, 28811844 and 12 more
- SESN2: ExTRI2 (0 up, 4 down); PMID 28783174, 29581704, 31351969, 35240522
- FAS: ExTRI2 (0 up, 2 down); PMID 34771652
- ASXL1: ExTRI2 (0 up, 2 down); PMID 35586041
- PHLDA1: ExTRI2; PMID 31085354
- ZFP36L1: ExTRI2; PMID 36008402
- CCL14: ExTRI2; PMID 21937684
- KLF2: ExTRI2 (1 up, 15 down); PMID 31396323, 29282356, 27246976, 34094920, 32348690, 27195672, 26840083, 28112720 and 3 more
- PPP1R12A: ExTRI2 (0 up, 2 down); PMID 21115810
- ERBB2: ExTRI2; PMID 20042638
- DIO3: ExTRI2; PMID 23396445
- AFP: ExTRI2 (0 up, 3 down); PMID 18573881
- LOXL4: ExTRI2; PMID 29088714
- HHEX: ExTRI2; PMID 33547047
- SOX2 (SRY-box transcription factor 2): ExTRI2 (4 up, 4 down); PMID 24139802, 32520208, 27481483, 28601046, 34060205, 32191225, 24190971, 29358331
- CDKN2A: ExTRI2; PMID 28337379
- SLC10A1: ExTRI2; PMID 25545350
- GATA2: ExTRI2 (1 up, 6 down); PMID 26124638, 27347333, 31076479
- SOD2: ExTRI2 (1 up, 1 down); PMID 30529301, 30190170, 23221071
- RGS16: ExTRI2; PMID 23354309
- ZEB1: ExTRI2 (0 up, 5 down); PMID 36709669, 30771438, 17392792

Targets with no sign in the literature, given a positive sign by the database's default rules (64):
- HMG20A (high mobility group 20A): ExTRI2; PMID 34093866
- FOXC2 (forkhead box C2): ExTRI2; PMID 29463994
- ALDH1A2 (aldehyde dehydrogenase 1 family member A2): ExTRI2; PMID 33148658
- MAPT (microtubule associated protein tau): ExTRI2; PMID 36386192
- XRCC6 (X-ray repair cross complementing 6): ExTRI2; PMID 27384990
- HNF1A (HNF1 homeobox A): ExTRI2; PMID 31118464
- VDR (vitamin D receptor): ExTRI2; PMID 28811844
- NMNAT1 (nicotinamide nucleotide adenylyltransferase 1): ExTRI2; PMID 34314389
- S100A8 (S100 calcium binding protein A8): ExTRI2; PMID 17409384
- IRF8 (interferon regulatory factor 8): ExTRI2; PMID 36969082
- SIRT1 (sirtuin 1): ExTRI2; PMID 25190802
- UHRF1 (ubiquitin like with PHD and ring finger domains 1): ExTRI2; PMID 31400111, 30357346
- GNMT (glycine N-methyltransferase): ExTRI2; PMID 27526323
- HOTAIR (HOX transcript antisense RNA): ExTRI2; PMID 33960111
- HOXB7 (homeobox B7): ExTRI2; PMID 20713442
- PLD1 (phospholipase D1): ExTRI2; PMID 29325932
- LEFTY1 (left-right determination factor 1): ExTRI2; PMID 23592333
- ABL1 (ABL proto-oncogene 1, non-receptor tyrosine kinase): ExTRI2; PMID 27384990
- RIOK1 (RIO kinase 1): ExTRI2; PMID 29384474
- BMI1 (BMI1 proto-oncogene, polycomb ring finger): ExTRI2; PMID 34689153
- RARG (retinoic acid receptor gamma): ExTRI2; PMID 20713442
- HNRNPK (heterogeneous nuclear ribonucleoprotein K): ExTRI2; PMID 34914972
- KCNQ1 (potassium voltage-gated channel subfamily Q member 1): ExTRI2; PMID 29207083
- CASP9 (caspase 9): ExTRI2; PMID 25217584
- ID2 (inhibitor of DNA binding 2): ExTRI2; PMID 17310985
- COL5A2 (collagen type V alpha 2 chain): ExTRI2; PMID 30416854
- OLFML3 (olfactomedin like 3): ExTRI2; PMID 30416854
- DUSP2 (dual specificity phosphatase 2): ExTRI2; PMID 36476877
- WNT1 (Wnt family member 1): ExTRI2; PMID 29463994
- PPARA (peroxisome proliferator activated receptor alpha): ExTRI2; PMID 28700271, 28461471
- RND3 (Rho family GTPase 3): ExTRI2; PMID 30195759
- YY2 (YY2 transcription factor): ExTRI2; PMID 29098080
- RCOR1 (REST corepressor 1): ExTRI2; PMID 24843136
- RELA (RELA proto-oncogene, NF-kB subunit): ExTRI2; PMID 19208907
- EOMES (eomesodermin): ExTRI2; PMID 26749286
- SPRY4 (sprouty RTK signaling antagonist 4): ExTRI2; PMID 33230474
- INSIG2 (insulin induced gene 2): ExTRI2; PMID 30416854
- FOXF2 (forkhead box F2): ExTRI2; PMID 36119820, 28121627
- CETN1 (centrin 1): ExTRI2; PMID 17409384
- MEF2D (myocyte enhancer factor 2D): ExTRI2; PMID 24078251
- LPCAT2 (lysophosphatidylcholine acyltransferase 2): ExTRI2; PMID 29325932
- SLC1A1 (solute carrier family 1 member 1): ExTRI2; PMID 30416854
- DHCR24 (24-dehydrocholesterol reductase): ExTRI2; PMID 27526323
- DEK (DEK proto-oncogene): ExTRI2; PMID 17409384
- TLE4 (TLE family member 4, transcriptional corepressor): ExTRI2; PMID 28121627
- IRF9 (interferon regulatory factor 9): ExTRI2; PMID 28152483
- TWIST1 (twist family bHLH transcription factor 1): ExTRI2; PMID 38134595
- PXN (paxillin): ExTRI2; PMID 25285406
- MAP1LC3A (microtubule associated protein 1 light chain 3 alpha): ExTRI2; PMID 35240522
- FKBP8 (FKBP prolyl isomerase 8): ExTRI2; PMID 35970393
- UBE2O (ubiquitin conjugating enzyme E2 O): ExTRI2; PMID 36185617
- SMARCC1 (SWI/SNF related BAF chromatin remodeling complex subunit C1): ExTRI2; PMID 36335117
- KLK11 (kallikrein related peptidase 11): ExTRI2; PMID 30416854
- CDK6 (cyclin dependent kinase 6): ExTRI2; PMID 34171978
- LPAR6 (lysophosphatidic acid receptor 6): ExTRI2; PMID 25285406
- PCSK9 (proprotein convertase subtilisin/kexin type 9): ExTRI2; PMID 31118464
- FOXA1 (forkhead box A1): ExTRI2; PMID 37549269
- CDC25B (cell division cycle 25B): ExTRI2; PMID 26626423, 27095451
- HOXD8 (homeobox D8): ExTRI2; PMID 20713442
- TFEB (transcription factor EB): ExTRI2; PMID 28446510
- MAF (MAF bZIP transcription factor): ExTRI2; PMID 25621826
- EREG (epiregulin): ExTRI2; PMID 28811844
- RRAD (RRAD, Ras related glycolysis inhibitor and calcium channel regulator): ExTRI2; PMID 28029651
- MRPL33 (mitochondrial ribosomal protein L33): ExTRI2; PMID 30416854

Regulator: KDM1A (lysine demethylase 1A)
